Pathway figure: Aberrant activation of the MAPK signaling pathway in papillary thyroid tumor cells
Paper: Modeling Thyroid Cancer in the Mouse. X-G. Zhu, et al. Horm Metab Res. ;41(6):488-499. PMC3464089, Fig. 2
Candidate Homo sapiens genes, from OCR of the figure and alias matching: RET, NTRK1, BRAF

Caption: Aberrant activation of the MAPK signaling pathway in papillary thyroid tumor cells. In normal follicular cells, binding of proliferation signal molecules to membrane receptor tyrosine kinases (RTK) such as RET and NTRK1 leads to receptor phosphorylation and activation of the downstream effector RAS. The phosphorylation cascade in the downstream effectors leads to the translocation of ERK to the nucleus to affect genes involved in cell differentiation, proliferation, apoptosis, and survival. In PTC, fusion genes such as RET/PTCs and TRK-T1 and mutated genes such as BRAFV600E and RAS constitutively activate MAPK signaling, thereby leading to the development of carcinogenesis.
